Possible Homo sapiens genes, matched automatically to the figure's text: MAPK1, MAPK3, MAPK11, MAPK12, MAPK13, MAPK14, MAPK8, MAPK9, MAPK10, CHUK, IKBKB, IKBKG, IKBKE, TBK1, DAO, AOC1, PRKAR1A, PRKAR1B, PRKAR2A, PRKAR2B, PRKACA, PRKACB, PRKACG, SGSM3, RASSF5, RAP1A, RABGEF1, TERF2IP, RAP1B, PLA2G4A, KAT5, EPHB2, SRF, MAP2K2, DDOST, MCF2L, MAPK8IP3, NFATC4, GCK, MAP4K3, MAP4K4, MAP3K13, CUX1, CYTIP, CRTAP, AKT1, AKT2, AKT3, TNF, TRADD, TRAF1, TRAF2, TRAF3, TRAF4, TRAF5, TRAF6, TRAF7, MAP3K6, FASLG, FAS, FASN, KCNA3, MAPKAPK3, MAX, MAP3K7CL, MEF2C, CD14, NDUFA2, TAB2, ECSIT, IRF6, INPP5K, MAPKAPK5, HSP90B2P, CREB1, CREB3, CREB5, CREB3L1, CREB3L2, CREB3L3, CREB3L4, CREM, ATF1, ATF2

Caption: Signaling pathways and process networks associated with 8-OHD treatment. (a) KEGG MAPK signaling pathway (hsa04010) in K562 cells in response to 8-OHD (100 μM) treatment for 48 h. Expression changes of target genes are mapped by colors; red color: statistically significant increase in expression, yellow color: statistically significant decrease in expression, green color: expression statistically insignificant. (b) Gene Set Enrichment Analysis (GSEA) demonstrated that BioCarta MAPK pathway gene set was enriched in the DEGs of 8-OHD. (c) Top 15 significantly enriched pathways according to the MetaCore database in response to 8-OHD treatment. (d) Top 23 significantly enriched process networks according to the MetaCore database in response to 8-OHD treatment.
Paper: 8-Hydroxydaidzein, an Isoflavone from Fermented Soybean, Induces Autophagy, Apoptosis, Differentiation, and Degradation of Oncoprotein BCR-ABL in K562 Cells. Pei-Shan Wu, et al. Biomedicines. 2020 Nov;8(11):506. PMC7696406, F8a
Pathway figure: 8-Hydroxydaidzein, an Isoflavone from Fermented Soybean, Induces Autophagy, Apoptosis, Differentiation, and Degradation of Oncoprotein BCR-ABL in K562 Cells
